Pathway: N-acetylmuramate degradation
Organism: Deinococcus geothermalis (strain DSM 11300 / CIP 105573 / AG-3a)

Class: Amino-sugar metabolism

Member: N-acetylmuramic acid 6-phosphate etherase, gene murQ (Dgeo_2507), UniProt Q1J3J3, EC 4.2.1.126
  N-acetyl-D-muramate 6-phosphate + H2O = N-acetyl-D-glucosamine 6-phosphate + (R)-lactate [RHEA:26410]
  Evidence for the pathway: by sequence model
